Protoporphyrin-IX biosynthesis in Ruegeria sp. (strain TM1040) (Silicibacter sp.)

Class: Porphyrin-containing compound metabolism

Sub-pathway: coproporphyrinogen-III from 5-aminolevulinate
Step 4 of 4: Uroporphyrinogen decarboxylase, gene hemE (TM1040_2528), UniProt Q1GDK6, EC 4.1.1.37
  uroporphyrinogen III + 4 H(+) = coproporphyrinogen III + 4 CO2 [RHEA:19865]
  Location: Cytoplasm
  Evidence for the pathway: by sequence model
